MED4, mediator complex subunit 4 (Homo sapiens)
===============================================

Lipid-related gene in the LIPID MAPS Proteome Database (LMP000618). Gene ID 29079. UniProt Q9NPJ6.

Synonyms: ARC36; DRIP36; HSPC126; TRAP36; VDRIP
Alternate names: mediator of RNA polymerase II transcription subunit 4; TRAP/SMCC/PC2 subunit p36; mediator, 34-kD subunit, homolog; activator-recruited cofactor 36 kDa component; vitamin D receptor-interacting protein, 36-kD; vitamin D3 receptor-interacting protein complex 36 kDa component
Map Location: 13q14.2
Summary: This gene encodes a component of the Mediator complex. The Mediator complex interacts with DNA-binding gene-specific transcription factors to modulate transcription by RNA polymerase II. Alternatively spliced transcript variants encoding multiple isoforms have been observed for this gene. [provided by RefSeq, Jul 2012]
Function: Component of the Mediator complex, a coactivator involved in the regulated transcription of nearly all RNA polymerase II-dependent genes. Mediator functions as a bridge to convey information from gene-specific regulatory proteins to the basal RNA polymerase II transcription machinery. Mediator is recruited to promoters by direct interactions with regulatory proteins and serves as a scaffold for the assembly of a functional preinitiation complex with RNA polymerase II and the general transcription factors.
Similarity: Belongs to the Mediator complex subunit 4 family.
Subcellular Location: Nucleus.
Subunit: Component of the Mediator complex, which is composed of MED1, MED4, MED6, MED7, MED8, MED9, MED10, MED11, MED12, MED13, MED13L, MED14, MED15, MED16, MED17, MED18, MED19, MED20, MED21, MED22, MED23, MED24, MED25, MED26, MED27, MED29, MED30, MED31, CCNC, CDK8 and CDC2L6/CDK11. The MED12, MED13, CCNC and CDK8 subunits form a distinct module termed the CDK8 module. Mediator containing the CDK8 module is less active than Mediator lacking this module in supporting transcriptional activation. Individual preparations of the Mediator complex lacking one or more distinct subunits have been variously termed ARC, CRSP, DRIP, PC2, SMCC and TRAP. {ECO
KEGG pathways: Thyroid hormone signaling pathway
Reactome pathways: PPARA activates gene expression; Regulation of lipid metabolism by Peroxisome proliferator-activated receptor alpha (PPARalpha); Transcriptional regulation of white adipocyte differentiation
GO function: RNA polymerase II transcription cofactor activity (IDA); ligand-dependent nuclear receptor transcription coactivator activity (NAS); receptor activity (IDA); thyroid hormone receptor binding (IDA); transcription cofactor activity (IDA); vitamin D receptor binding (NAS)
GO process: androgen receptor signaling pathway (IDA); gene expression (TAS); intracellular steroid hormone receptor signaling pathway (IDA); positive regulation of transcription, DNA-templated (IDA); transcription from RNA polymerase II promoter (IDA); transcription initiation from RNA polymerase II promoter (IDA)
GO component: mediator complex (IDA); membrane (IDA); nucleoplasm (TAS); nucleus (IDA)
Domains: Mediator complex, subunit Med4